NAMPT inhibitor as a context amplifier and therapeutic sensitization node in AML
Starving leukemia: nicotinamide phosphoribosyltransferase-dependent nicotinamide adenine dinucleotide salvage links metabolic vulnerability to therapeutic sensitivity in acute myeloid leukemia. Juan Luiz Coelho-Silva, et al. Transl Cancer Res. 2026 Apr 28;15(4). PMC13190855, F1

The NAMPT inhibitor as a context amplifier and therapeutic sensitization node in AML. Schematic overview of how KPT-9274-mediated NAMPT inhibition collapses the NAD+ salvage pathway, leading to intracellular NAD+ depletion that unmasks three convergent vulnerability axes. Axis A (mitochondrial priming/apoptosis): NAD+ stress drives adaptive BCL2 upregulation and a shift toward BCL2-dominant anti-apoptotic dependence, creating an exploitable window in which venetoclax further amplifies mitochondrial dysfunction and accelerates apoptosis. Axis B (nuclear vulnerability/DNA repair): NAD+ depletion reduces PARP activity, compromising DNA repair and increasing genomic fragility, thereby sensitizing cells to Ara-C and HMA. Axis C (LSC metabolism/lipid homeostasis): NAMPT inhibition preferentially impacts LSCs by disrupting lipid homeostasis, including impaired saturated-to-monounsaturated fatty acid conversion via SCD, with compensatory SREBP signaling that may be attenuated by dipyridamole. In clinically relevant contexts, VR AML, often characterized by hyperactive PI3K/AKT/mTOR signaling, can remain vulnerable to NAD+ depletion, and combined metabolic targeting (e.g., metformin plus NAD+ blockade) may overcome high-OXPHOS/mtDNA-driven adaptation. Overall, NAMPT inhibition integrates apoptotic priming, energetic collapse, and genotoxic stress to promote cell death, LSC elimination, and reversal of acquired resistance. The figure was created by the authors using the Gemini tool (https://gemini.google.com/). AML, acute myeloid leukemia; Ara-C, cytarabine; BCL2, B-cell lymphoma 2; DSB, double-strand break; HMA, hypomethylating agent; LSC, leukemic stem cell; MCL1, myeloid cell leukemia 1; mtDNA, mitochondrial DNA; NAD+, nicotinamide adenine dinucleotide; NAMPT, nicotinamide phosphoribosyltransferase; OXPHOS, oxidative phosphorylation; PARP, poly(ADP-ribose) polymerase; PI3K/AKT/mTOR, phosphoinositide 3-kinase/protein kinase B/mechanistic target of rapamycin; SCD, stearoyl-CoA desaturase; SREBP, sterol regulatory element-binding protein

Automatic matches of the figure's words to Homo sapiens gene names (unchecked): NAMPT, BCL2, MCL1, MTOR, SCD
